Glycerol degradation via glycerol kinase pathway in Bacillus mycoides (strain KBAB4) (Bacillus weihenstephanensis)

Class: Polyol metabolism

Sub-pathway: sn-glycerol 3-phosphate from glycerol
Step 1 of 1: Glycerol kinase, gene glpK (BcerKBAB4_0948), UniProt A9VI58, EC 2.7.1.30
  glycerol + ATP = sn-glycerol 3-phosphate + ADP + H(+) [RHEA:21644]
  Regulation: Activated by phosphorylation and inhibited by fructose 1,6-bisphosphate (FBP).
  Function: Key enzyme in the regulation of glycerol uptake and metabolism. Catalyzes the phosphorylation of glycerol to yield sn-glycerol 3-phosphate.
  Evidence for the pathway: by sequence model
